NFE2L2 regulates pentose phosphate pathway genes

Organism: Homo sapiens
Source: Reactome R-HSA-9818028

Parent pathway: Nuclear events mediated by NFE2L2

Sub-pathway for representing the pentose phosphate pathway gene regulated by NFE2L2 (NRF2). NFE2L2 directs the transcription of genes related to the Pentose Phosphate pathway which helps in programming the metabolic pathway to cope with oxidative stress and also has a significant role in cancer progression (Chartoumpekis et al, 2015; DeBlasi et al, 2020)
References, PMID: 26551705, 33080927

Steps in order:

Reaction 1: NFE2L2 binds the TKT gene
The TKT gene encodes transketolase, an enzyme that catalyzes two reversible reactions in the non-oxidative branch of the pentose phosphate pathway (PPP). Both TKT reactions consume (or produce, depending on direction) intermediates that are shared between PPP and glycolysis, positioning TKT as a key regulator of carbon flux between alternate glucose metabolism pathways (reviewed in Ge et al, 2020).
Expression of a number of genes involved in the pentose phosphate pathway, including TKT, have been shown to be regulated by NFE2L2 downstream of KEAP1. NFE2L2 was initially characterized as a transcription factor involved in antioxidant response and maintenance of cellular redox balance but has also been shown to be a critical regulator of metabolic reprogramming, including during oncogenesis (reviewed in Baird and Yamamoto, 2020; Ge et al, 2020; Smolkova et al, 2020). NFE2L2 binds to antioxidant response (ARE) elements in the promoter of target genes as a heterodimer with a member of the small MAF family of proteins. NFE2L2 upregulates expression in response to NFE2L2 inducers and has been shown to bind directly to the TKT promoter by ChIP-seq (Thimmulappa et al, 2002; Wu et al, 2011; Mitsuishi et al, 2012; Tang et al, 2021; reviewed in Ge et al, 2020).
Inputs: TKT gene + p-NFE2L2
Outputs: TKT gene:p-NFE2L2
Location: nucleoplasm
Where:
  p-NFE2L2 = any of p-S,T-NFE2L2, p-S40-NFE2L2
  p-S,T-NFE2L2: with O-phospho-L-serine, O-phospho-L-threonine
  p-S40-NFE2L2: with O-phospho-L-serine at 40
  TKT gene:p-NFE2L2 = complex of TKT gene, p-NFE2L2
References, PMID: 12234984, 31989830, 21775727, 32582032, 32284348, 33859744, 22789539
Follows, from another pathway: NRF2 translocates into nucleus (in KEAP1-NFE2L2 pathway)
Followed by: step 2

Reaction 2: NFE2L2-dependent TKT gene expression
Transketolase (TKT) encodes an enzyme responsible for two reversible reactions of the non-oxidative branch of the pentose phosphate pathway (PPP). The PPP branches off from glycolysis and diverts carbon metabolites into other biosynthetic pathways to generate NADPH, fatty acids, sterols and nucleic acids, among others (reviewed in Ge et al, 2020). NFE2L2 is a transcription factor with key roles in antioxidant response, redox balance, NADPH generation and metabolic reprogramming, including during oncogenesis (reviewed in Baird and Yamamoto, 2020; Ge et al, 2020; Smolkova et al 2020). NFE2L2 binds as a heterodimer with a member of the MAF protein family to antioxidant response elements in the promoters of target genes, including TKT and other enzymes in the PPP (Tang et al, 2021; reviewed in Baird and Yamamoto; Ge et al, 2020).
Inputs: TKT gene [nucleoplasm]
Outputs: TKT dimer [cytosol]
Positive regulators: TKT gene:p-NFE2L2 [nucleoplasm] (active unit: p-NFE2L2)
Where:
  TKT dimer = complex of 2 Mg2+, 2 TPP, 2 TKT
  TPP = thiamine(1+) diphosphate(3-)
References, PMID: 31989830, 32582032, 32284348, 33859744

Reaction 3: AcK- NFE2L2, MAFG and CREBBP, EP300 bind the G6PD
Cytosolic glucose-6-phosphate dehydrogenase (G6PD) catalyzes the reaction of glucose 6-phosphate and NADP+ to form D-glucono-1,5-lactone 6-phosphate and NADPH + H+. This constitutes the first committed step of the pentose phosphate pathway and it is critical to the maintenance of NAPDH pool and redox homeostasis (reviewed in Hayes et al, 2020; Ge et al, 2020; Lin et al, 2016; Harris and DeNicola, 2020). G6PD expression is regulated downstream of the KEAP1-NFE2L2 pathway (Wu et al, 2011; Thimmulappa et al, 2002; reviewed in Baird and Yamamoto, 2020). Expression is mediated by the binding of the NFE2L2:MAFG heterodimer to the anti-oxidant response element in the G6PD promoter. CREBBP is likewise recruited upon stimulation with the NFE2L2-inducer diethyl malate (DEM), and DEM treatment increases the accumulation of histone modifications associated with a transcriptionally active state (Hirotsu et al, 2012; Mitsuishi et al, 2012; Tang et al, 2021; reviewed in Hayes et al, 2020).
Inputs: G6PD gene + MAFG + p-AcK-NFE2L2:CREBBP, EP300
Outputs: G6PD gene:p-AcK-NFE2L2:CREBBP,EP300:MAFG
Location: nucleoplasm
Where:
  p-AcK-NFE2L2:CREBBP, EP300 = complex of p-AcK-NFE2L2, CBP/p300
  p-AcK-NFE2L2 = any of p-S,T-18 AcK-NFE2L2, p-S40-18 AcK-NFE2L2
  p-S,T-18 AcK-NFE2L2: with O-phospho-L-serine, O-phospho-L-threonine, N6-acetyl-L-lysine at 438, N6-acetyl-L-lysine at 443, N6-acetyl-L-lysine at 445, N6-acetyl-L-lysine at 462, N6-acetyl-L-lysine at 472, N6-acetyl-L-lysine at 487, N6-acetyl-L-lysine at 506, N6-acetyl-L-lysine at 508, N6-acetyl-L-lysine at 516, N6-acetyl-L-lysine at 518, N6-acetyl-L-lysine at 533, N6-acetyl-L-lysine at 536, N6-acetyl-L-lysine at 538, N6-acetyl-L-lysine at 541, N6-acetyl-L-lysine at 543, N6-acetyl-L-lysine at 548, N6-acetyl-L-lysine at 554, N6-acetyl-L-lysine at 555
  p-S40-18 AcK-NFE2L2: with O-phospho-L-serine at 40, N6-acetyl-L-lysine at 438, N6-acetyl-L-lysine at 443, N6-acetyl-L-lysine at 445, N6-acetyl-L-lysine at 462, N6-acetyl-L-lysine at 472, N6-acetyl-L-lysine at 487, N6-acetyl-L-lysine at 506, N6-acetyl-L-lysine at 508, N6-acetyl-L-lysine at 516, N6-acetyl-L-lysine at 518, N6-acetyl-L-lysine at 533, N6-acetyl-L-lysine at 536, N6-acetyl-L-lysine at 538, N6-acetyl-L-lysine at 541, N6-acetyl-L-lysine at 543, N6-acetyl-L-lysine at 548, N6-acetyl-L-lysine at 554, N6-acetyl-L-lysine at 555
  CBP/p300 = any of CREBBP, EP300
  G6PD gene:p-AcK-NFE2L2:CREBBP,EP300:MAFG = complex of G6PD gene, MAFG, p-AcK-NFE2L2:CREBBP, EP300
References, PMID: 12234984, 32649885, 21775727, 32582032, 33859744, 32303435, 22965115, 22789539
Follows, from another pathway: CREBBP, EP300 acetylates NFE2L2 (in Nuclear events mediated by NFE2L2)
Followed by: step 4

Reaction 4: AcK-NFE2L2-dependent P6GD gene expression
Glucose-6-phosphate dehydrogenase (G6PD) catalyzes the first, rate limiting step of the pentose phosphate pathway (PPP). The PPP is an alternate glucose metabolic pathway that shares intermediates with glycolysis. PPP generates NADPH through its oxidative and non-oxidative branches, as well as biosynthetic intermediates required for the generation of nucleic acids, sterols, fatty acids and amino acids. Cells can switch to the PPP pathway in place of glycolysis and oxidative phosphorylation in times of high biosynthetic need, like proliferation, and also in response to oxidative stress, as the NADPH generated contributes to the redox potential of the cell (reviewed in Ge et al, 2020; Hayes et al, 2020; Baird and Yamamoto, 2020).
G6PD expression is regulated downstream of the KEAP1-NFE2L2 pathway and depends on the binding of an NFE2L2:MAFG heterodimer to the antioxidant response element in the promoter (Hirotsu et al, 2012; Mitsuishi et al, 2012; Thimmulappa et al, 2002; Wu et al, 2011; reviewed in Baird and Yamamoto, 2020; Ge et al, 2020).
Inputs: G6PD gene [nucleoplasm]
Outputs: G6PD dimer and tetramer [cytosol]
Positive regulators: G6PD gene:p-AcK-NFE2L2:CREBBP,EP300:MAFG [nucleoplasm] (active unit: p-AcK-NFE2L2:CREBBP, EP300, MAFG)
Where:
  G6PD dimer and tetramer = any of G6PD dimer, G6PD tetramer
  G6PD dimer = complex of 2 G6PD, 2 NADP+
  G6PD tetramer = complex of 4 G6PD, 4 NADP+
References, PMID: 12234984, 32649885, 21775727, 32582032, 32284348, 22965115, 22789539

Reaction 5: NFE2L2 binds the PGD gene
Phosphogluconate dehydrogenase (PGD, also known as 6PGDH) is an enzyme involved in the pentose phosphate pathway (PPP). The PPP is an alternative glucose metabolism pathway that branches off from glycolysis, consuming the shared metabolite glucose-6-phosphate to produce fructose-6-phosphate and glyceraldehyde-3-phosphate in the oxidative and non-oxidative branches, respectively. The PPP generates NADPH in place of ATP and is a source of biosynthetic intermediates required for nucleic acid, fatty acid and amino acid generation. Cells may switch to the PPP to support phases of highly proliferative growth, and also as a response to oxidative stress (reviewed in Ge et al, 2020; Hayes et al, 2020).
PGD catalyzes the third step of the oxidative branch of the PPP, the conversion of 6-phosphogluconate to ribulose-5-phosphate (Ru5P), and simultaneously generates NADPH. Ru5P is an intermediate on the synthetic pathway for nucleic acids and NADPH contributes reducing power needed for the synthesis of fatty acids, nucleotides and non-essential amino acids. PGD expression is regulated in part by the binding of NFE2L2 and MAFG to the antioxidant response element (ARE) in the promoter (Ong et al, 2020; Mitsuishi et al, 2012; Hirotsu et al, 2012). CREBBP is also recruited to the PDG promoter in response to treatment of mouse cells with the NFE2L2 inducer diethyl maleate (DEM), and is associated with acquistion of histone modifications indicative of transcriptional activation (Hirotsu et al, 2012). Although recruitment of CREBBP/EP300 with NFE2L2 has been associated with NFE2L2 acetylation at other target gene promoters, this has not been directly demonstrated in the case of the PGD gene (Sun et al, 2009).
Keap1-NFE2L2-dependent regulation of PGD contributes to metabolic reprogramming during initiation of cancer as well as to the response to oxidative stress (Thimmaluppa et al, 2002; Wu et al, 2011; reviewed in Baird and Yamamoto, 2020; Ge et al, 2020; Hayes et al, 2020).
Inputs: PGD gene + MAFG + p-AcK-NFE2L2:CREBBP, EP300
Outputs: PGD gene:p-AcK NFE2L2:CREBBP,EP300:MAFG
Location: nucleoplasm
Where:
  PGD gene:p-AcK NFE2L2:CREBBP,EP300:MAFG = complex of PGD gene, MAFG, p-AcK-NFE2L2:CREBBP, EP300
References, PMID: 12234984, 32649885, 32336239, 21775727, 32582032, 32284348, 22965115, 19273602, 22789539
Follows, from another pathway: NRF2 translocates into nucleus (in KEAP1-NFE2L2 pathway); CREBBP, EP300 acetylates NFE2L2 (in Nuclear events mediated by NFE2L2)
Followed by: step 6

Reaction 6: NFE2L2-dependent PGD gene expression
Phosphogluconate 6-dehydrogenase catalyzes the third step of the pentose phosphate pathway (PPP), an alternate glucose metabolic pathway that shares intermediates with glycolysis. PPP generates NADPH through its oxidative and non-oxidative branches, as well as biosynthetic intermediates required for the generation of nucleic acids, sterols, fatty acids and amino acids. Cells can switch to the PPP pathway in place of glycolysis and oxidative phosphorylation in times of high biosynthetic need, like proliferation, and also in response to oxidative stress, as the NADPH generated contributes to the redox potential of the cell (reviewed in Ge et al, 2020; Hayes et al, 2020; Baird and Yamamoto, 2020).
PGD expression is regulated downstream of NFE2L2 through binding of the transcription factor to anti-oxidant response elements in the promoter (Thimmulappa et al, 2002; Wu et al, 2011; Ong et al, 2020; Mitsuishi et al, 2012; reviewed in Baird and Yamamoto, 2020). Knockdown of PGD expression reduced the proliferation and colony formation of HepG2 cells and also downregulated expression of NFE2L2, suggesting the existence of a positive feedback loop (Ong et al, 2020).
Inputs: PGD gene [nucleoplasm]
Outputs: PGD dimer [cytosol]
Positive regulators: PGD gene:p-AcK NFE2L2:CREBBP,EP300:MAFG [nucleoplasm] (active unit: p-NFE2L2)
Where:
  PGD dimer = complex of 2 PGD
References, PMID: 12234984, 32649885, 32336239, 21775727, 32582032, 32284348, 22789539

Reaction 7: NFE2L2 binds the TALDO1 gene
The TALDO1 gene encodes transaldolase, a dimeric enzyme that catalyzes reactions in the non-oxidative branch of the pentose phosphate pathway (PPP) and generates NADPH (reviewed in Ge et al, 2020; Smolkova et al, 2020). TALDO1 gene expression is regulated downstream of the KEAP1-NFE2L2 pathway and contributes to maintenance of redox balance and metabolic reprogramming in response to numerous oxidative and metabolic stressors. NFE2L2 binds to the anti-oxidant response element (ARE) in the TALDO1 promoter as assessed by ChIP-seq (Mitsuishi et al, 2012; reviewed in Baird and Yamamoto, 2020).
Inputs: TALDO1 gene + p-NFE2L2
Outputs: TALDO1 gene:p-NFE2L2
Location: nucleoplasm
Where:
  TALDO1 gene:p-NFE2L2 = complex of TALDO1 gene, p-NFE2L2
References, PMID: 31989830, 32582032, 32284348, 22789539
Follows, from another pathway: NRF2 translocates into nucleus (in KEAP1-NFE2L2 pathway)
Followed by: step 8

Reaction 8: NFE2L2-dependent TALDO1 gene expression
TALDO1 encodes transaldolase, an enzyme in the non-oxidative branch of the pentose phosphate pathway (PPP), which contributes to the metabolic and redox balance of a cell (reviewed in Ge et al, 2020; Smolkova et al, 2020). TALDO1 gene expression is regulated in part by the KEAP1-NFE2L2 pathway (Thimmulappa et al, 2002; Wu et al, 2011; Mitsuishi et al, 2012; reviewed in Baird and Yamamoto, 2020).
Inputs: TALDO1 gene [nucleoplasm]
Outputs: TALDO1 dimer [cytosol]
Positive regulators: TALDO1 gene:p-NFE2L2 [nucleoplasm] (active unit: p-NFE2L2)
Where:
  TALDO1 dimer = complex of 2 TALDO1
References, PMID: 12234984, 31989830, 21775727, 32582032, 32284348, 22789539

Genes (8): CREBBP, EP300, G6PD, MAFG, NFE2L2, PGD, TALDO1, TKT